Disease: Blepharocheilodontic syndrome
KEGG disease H02474
Category: Congenital malformation

Blepharocheilodontic syndrome (BCDS) is a rare autosomal dominant disorder characterized by eyelid malformations, cleft lip/palate, and ectodermal dysplasia. It has been reported that BCDS is caused by mutations in CDH1 and CTNND1. They are members of the cadherin-catenin complex.

[Genes]
- (BCDS1) CDH1 (cadherin 1)
- (BCDS2) CTNND1 (catenin delta 1)

[Pathways]
- Adherens junction (hsa04520)
- Integrin signaling (hsa04518)
- Rap1 signaling pathway (hsa04015)
- Cadherin signaling (hsa04519)

[Networks]
- Integrin signaling (nt06548)
- Cadherin signaling (nt06549)

[Classification]
- Human diseases in ICD-11 classification > 20 Developmental anomalies > Multiple developmental anomalies or syndromes > LD27  Syndromes with skin or mucosal anomalies as a major feature
- Pathway-based classification of diseases > Cellular processes > nt06548  Integrin signaling
- Pathway-based classification of diseases > Cellular processes > nt06549  Cadherin signaling

[Cross-references]
- ICD-11: LD27.0Y
- MeSH: C536188
- OMIM: 119580 617681

[References]
- Ghoumid J et al. Blepharocheilodontic syndrome is a CDH1 pathway-related disorder due to mutations in CDH1 and CTNND1. Genet Med 19:1013-1021 (2017) doi:10.1038/gim.2017.11
- Kievit A et al. Variants in members of the cadherin-catenin complex, CDH1 and CTNND1, cause blepharocheilodontic syndrome. Eur J Hum Genet 26:210-219 (2018) doi:10.1038/s41431-017-0010-5
